MNXR149614: trans,trans-farnesyl-diphosphate diphosphate-lyase (cyclizing, vetispiradiene-forming)

Reaction: diphosphate (MNXM11) + (-)-vetispiradiene (MNXM730757) = (2E,6E)-farnesyl diphosphate (MNXM1363833)
Mass and charge balanced.
EC numbers: 4.2.3.21 (vetispiradiene synthase)

The same reaction in each source database:
- MetaCyc RXN-4823: (2E,6E)-farnesyl diphosphate => (-)-vetispiradiene + diphosphate
- ModelSEED rxn04379 (trans,trans-farnesyl-diphosphate diphosphate-lyase (cyclizing, vetispiradiene-forming); (2E,6E)-farnesyl diphosphate diphosphate-lyase (cyclizing, vetispiradiene-forming); HVS; R06523; pemnaspirodiene synthase; trans,trans-farnesyl-diphosphate diphosphate-lyase (cyclizing,; vetispiradiene cyclase; vetispiradiene synthase; vetispiradiene-forming farnesyl pyrophosphate cyclase; vetispiradiene-forming)): Farnesyldiphosphate = PPi + H+ + Vetispiradiene
